MNXR184680: premnaspirodiene oxygenase

Reaction: 2 Reduced flavin (MNXM728242) + (-)-vetispiradiene (MNXM730757) + 2 O2 (MNXM735438) = 2 Flavin (MNXM729101) + solavetivone (MNXM733475) + 3 H2O (WATER)
Not balanced or not checked.
Compounds:
- Reduced flavin (MNXM728242; seedM:cpd21035), C12H11N4O2*, charge 0, SMILES [*]N1C2=CC(C)=C(C)C=C2NC2C(=O)NC(=O)N=C21
- (-)-vetispiradiene (MNXM730757; metacycM:CPD-4703), C15H24, charge 0, SMILES C=C(C)[C@H]1CC[C@]2(C1)C(C)=CCC[C@H]2C
- O2 (MNXM735438; chebi:15379), O2, charge 0, SMILES O=O
- Flavin (MNXM729101; seedM:cpd11630), C12H9N4O2*, charge 0, SMILES [*]N1C2=CC(C)=C(C)C=C2N=C2C(=O)NC(=O)N=C21
- solavetivone (MNXM733475; chebi:9192), C15H22O, charge 0, SMILES C=C(C)[C@@H]1CC[C@@]2(C1)C(C)=CC(=O)C[C@H]2C
- H2O (WATER; mnx:WATER), H2O, charge 0, SMILES [H]O[H]
EC numbers: 1.14.14.151 (premnaspirodiene oxygenase)

The same reaction in each source database:
- ModelSEED rxn42573: 2 O2 + Vetispiradiene + 2 Reduced flavin = 3 H2O + 2 H+ + Solavetivone + 2 Flavin
